MNXR194988: acridone synthase

Reaction: Unknown + 3 CO2 + 4 CoA = 3 malonyl-CoA + benzoyl-CoA
Not balanced or not checked.
Compounds:
- Unknown (MNXM1104963; sabiorkM:7)
- CO2 (MNXM13; chebi:16526), CO2, charge 0, SMILES O=C=O
- CoA (MNXM727276; chebi:57287), C21H32N7O16P3S, charge -4, SMILES CC(C)(COP(=O)([O-])OP(=O)([O-])OC[C@H]1O[C@@H](N2C=NC3=C2N=CN=C3N)[C@H](O)[C@@H]1OP(=O)([O-])[O-])[C@@H](O)C(=O)NCCC(=O)NCCS
- malonyl-CoA (MNXM1106093; chebi:57384), C24H33N7O19P3S, charge -5, SMILES CC(C)(COP(=O)([O-])OP(=O)([O-])OC[C@H]1O[C@@H](N2C=NC3=C2N=CN=C3N)[C@H](O)[C@@H]1OP(=O)([O-])[O-])[C@@H](O)C(=O)NCCC(=O)NCCSC(=O)CC(=O)[O-]
- benzoyl-CoA (MNXM1363941; chebi:57369), C28H36N7O17P3S, charge -4, SMILES CC(C)(COP(=O)([O-])OP(=O)([O-])OC[C@H]1O[C@@H](N2C=NC3=C2N=CN=C3N)[C@H](O)[C@@H]1OP(=O)([O-])[O-])[C@@H](O)C(=O)NCCC(=O)NCCSC(=O)C1=CC=CC=C1
EC numbers: 2.3.1.159 (acridone synthase); 2.3.1.74 (chalcone synthase)

The same reaction in each source database:
- SABIO-RK 15564: 3 Malonyl-CoA + Benzoyl-CoA = Unknown + 4 Coenzyme A + 3 CO2
